Reaction catalysed:
- 2 N-(3-carboxypropanoyl)-N-hydroxycadaverine + 2 ATP = bisucaberin + 2 AMP + 2 diphosphate + 2 H(+)
Rhea reactions: 2 N-(3-carboxypropanoyl)-N-hydroxycadaverine + 2 ATP = bisucaberin + 2 AMP + 2 diphosphate + 2 H(+) (RHEA:79291)
Pathways recorded on its proteins:
- Siderophore biosynthesis (1)

Swiss-Prot proteins (1 in 1 organisms):
- Aliivibrio salmonicida (strain LFI1238) (Vibrio salmonicida (strain LFI1238)): bibC (B6EP94)

This is EC 6.3.2.64, bisucaberin synthase.
Class: Ligases (EC 6.-.-.-) > Forming carbon-nitrogen bonds (EC 6.3.-.-) > Acid--amino-acid ligases (peptide synthases) (EC 6.3.2.-)
Comments:
- Requires Mg(2+).
- The enzyme, characterized from the bacterium Aliivibrio salmonicida, catalyzes the last step in the biosynthesis of the siderophore bisucaberin.
- The enzyme catalyzes the reaction in two steps - concatenation of two molecules of N(1)-hydroxy-N(1)-succinylcadaverine, followed by cyclization.
